Olfr196 (MGI:MGI:3030030)
GO-CAM causal activity model. Organism: Mus musculus.

Annotated activities:
- Or5h26 acts causally upstream of or within G protein-coupled receptor signaling pathway [sequence alignment: PMID 14611657]
- Or5h26 acts causally upstream of or within sensory perception of smell [sequence alignment: PMID 14611657]
- Or5h26 has olfactory receptor activity [sequence alignment: PMID 14611657]
Other statements:
- Or5h26 (located in membrane) [sequence alignment: PMID 14611657]